Text mining of the figure suggests these Homo sapiens genes: MICA, MICB, IFNG, TAM, HMGB1

Caption: Ferroptosis in tumor cells modulates NK cell–mediated immunity through multiple interconnected mechanisms. (A) Ferroptotic stress upregulates NKG2D ligands (MICA/B, ULBPs) on tumor cells, enhancing NK cell recognition and activation, resulting in increased IFN-γ release and cytotoxicity. (B) Ferroptotic tumor cells release immunomodulatory signals such as DAMPs (ATP, HMGB1) and lipid peroxidation byproducts (4-HNE), which influence NK cell recruitment and function within the tumor microenvironment. (C) Oxidative DNA damage product 8-OHG from ferroptotic tumor cells activates the cGAS–STING pathway in tumor-associated macrophages, promoting type I interferon production and inflammatory cytokines that facilitate NK cell infiltration. Concurrently, lipid peroxidation imposes metabolic stress on NK cells, which can be alleviated by NRF2 antioxidant pathway activation to restore NK effector functions. (D) Schematic summarizing the dual role of ferroptosis in modulating NK cell immunity: early ferroptotic signals promote NK recruitment and activation, whereas prolonged ferroptotic stress induces NK metabolic dysfunction and impaired cytotoxicity, highlighting a complex regulatory balance in the tumor microenvironment
Paper: Interplay between natural killer cells and ferroptosis: novel insights in tumor immunity and therapeutic potential. Jing Sun, et al. Cell Commun Signal. 2026;24(NA). PMC12947366, F3
Pathway figure: Ferroptosis in tumor cells modulates NK cell–mediated immunity through multiple interconnected mechanisms
